Pathway: 2-deoxy-D-ribose 1-phosphate degradation
Organism: Histophilus somni (strain 129Pt) (Haemophilus somnus)

Class: Carbohydrate degradation

Sub-pathway: D-glyceraldehyde 3-phosphate and acetaldehyde from 2-deoxy-alpha-D-ribose 1-phosphate
Step 2 of 2: Deoxyribose-phosphate aldolase, gene deoC (HS_0748), UniProt Q0I2N7, EC 4.1.2.4
  2-deoxy-D-ribose 5-phosphate = D-glyceraldehyde 3-phosphate + acetaldehyde [RHEA:12821]
  Location: Cytoplasm
  Function: Catalyzes a reversible aldol reaction between acetaldehyde and D-glyceraldehyde 3-phosphate to generate 2-deoxy-D-ribose 5-phosphate.
  Evidence for the pathway: by sequence model
